MNXR175881: RXN-10991.c

Reaction: O-[S-2,3-dihydroxybenzoylpantetheine-4'-phosphoryl]-L-serine residue (MNXM163537) + AMP (MNXM728294) = 2,3-dihydroxybenzoyl-5'-AMP (MNXM1978) + an apo-[VibB aryl-carrier protein] (MNXM9232)
Not balanced or not checked.
Compounds:
- O-[S-2,3-dihydroxybenzoylpantetheine-4'-phosphoryl]-L-serine residue (MNXM163537; chebi:90610), C21H29N3O11PS*2, charge -1, SMILES [*]N[C@@H](COP(=O)([O-])OCC(C)(C)[C@@H](O)C(=O)NCCC(=O)NCCSC(=O)C1=C(O)C(O)=CC=C1)C([*])=O
- AMP (MNXM728294; chebi:456215), C10H12N5O7P, charge -2, SMILES NC1=NC=NC2=C1N=CN2[C@@H]1O[C@H](COP(=O)([O-])[O-])[C@@H](O)[C@H]1O
- 2,3-dihydroxybenzoyl-5'-AMP (MNXM1978; chebi:57417), C17H17N5O10P, charge -1, SMILES NC1=NC=NC2=C1N=CN2[C@@H]1O[C@H](COP(=O)([O-])OC(=O)C2=C(O)C(O)=CC=C2)[C@@H](O)[C@H]1O
- an apo-[VibB aryl-carrier protein] (MNXM9232; metacycM:VibB), C3H5NO2*2, charge 0, SMILES [*]N[C@@H](CO)C([*])=O

The same reaction in each source database:
- ModelSEED rxn21290 (RXN-10991.c): (2,3-Dihydroxybenzoyl)adenylate + VibB = AMP + 2,3-dihydroxybenzoate-VibB
